Participants:
- glycine [glycine zwitterion] (inside): CHEBI:57305; formula C2H5NO2, charge 0; SMILES [NH3+]CC(=O)[O-]
- H(+) [hydron] (inside): CHEBI:15378; formula H, charge 1; SMILES [H+]
- glycine [glycine zwitterion] (outside): CHEBI:57305; formula C2H5NO2, charge 0; SMILES [NH3+]CC(=O)[O-]
- H(+) [hydron] (outside): CHEBI:15378; formula H, charge 1; SMILES [H+]
Reaction SMILES (left to right): [NH3+]CC(=O)[O-].[H+]>>[NH3+]CC(=O)[O-].[H+]
Status: approved, transport across a membrane, chemically balanced.

Enzymes curated in Swiss-Prot (9 proteins, 6 organisms):
- Homo sapiens (Human): SLC36A2, Proton-coupled amino acid transporter 2 (Q495M3; experimental; PMID:12809675); SLC36A1, Proton-coupled amino acid transporter 1 (Q7Z2H8; experimental; PMID:12527723, PMID:12809675, PMID:19549785)
- Mus musculus (Mouse): Slc36a2, Proton-coupled amino acid transporter 2 (Q8BHK3; experimental; PMID:11959859, PMID:14600155, PMID:15291811); Slc36a1, Proton-coupled amino acid transporter 1 (Q8K4D3; experimental; PMID:11959859)
- Rattus norvegicus (Rat): Slc36a2, Proton-coupled amino acid transporter 2 (Q8K415; experimental; PMID:12727219, PMID:15644866); Slc36a1, Proton-coupled amino acid transporter 1 (Q924A5; by similarity)
- Escherichia coli (strain K12): cycA, D-serine/D-alanine/glycine transporter (P0AAE0; physiological direction right-to-left; curator inference; PMID:23316042, PMID:4574696)
- Escherichia coli O157:H7: cycA, D-serine/D-alanine/glycine transporter (P0AAE1; physiological direction right-to-left; by similarity)
- Escherichia coli O6:H1 (strain CFT073 / ATCC 700928 / UPEC): cycA, D-serine/D-alanine/glycine transporter (A0A0H2VDI7; physiological direction right-to-left; curator inference; PMID:16952954, PMID:23316042)

Literature: PMID:8567681, PMID:12893527, PMID:15291811, PMID:9148914, PMID:11959859, PMID:12148530

These participants make up RHEA:28899: glycine(in) + H(+)(in) = glycine(out) + H(+)(out)
Cross-references: Reactome R-HSA-375405.3; Reactome R-HSA-375417.3; Reactome R-HSA-428625.3; EcoCyc TRANS-RXN-62B; MetaCyc TRANS-RXN-62B
